Pathway: lipoprotein biosynthesis (diacylglyceryl transfer)
Organism: Staphylococcus aureus (strain NCTC 8325 / PS 47)

Class: Protein modification

Member: Phosphatidylglycerol--prolipoprotein diacylglyceryl transferase, gene lgt (SAOUHSC_00782), UniProt Q2G044, EC 2.5.1.145
  L-cysteinyl-[prolipoprotein] + a 1,2-diacyl-sn-glycero-3-phospho-(1'-sn-glycerol) = an S-1,2-diacyl-sn-glyceryl-L-cysteinyl-[prolipoprotein] + sn-glycerol 1-phosphate + H(+) [RHEA:56712]
  Location: Cell membrane; Multi-pass membrane protein
  Function: Transfers the N-acyl diglyceride group on what will become the N-terminal cysteine of membrane lipoproteins.
  Function: Catalyzes the transfer of the diacylglyceryl group from phosphatidylglycerol to the sulfhydryl group of the N-terminal cysteine of a prolipoprotein, the first step in the formation of mature lipoproteins.
  Evidence for the pathway: by sequence model
